MNXR190925: TR_met307_c_v

Reaction: alpha-D-Gal-(1->4)-beta-D-Gal-(1<->1')-Cer(d18:1(4E)) [side 1] = alpha-D-Gal-(1->4)-beta-D-Gal-(1<->1')-Cer(d18:1(4E)) [side 2]
Mass and charge balanced. Transport between compartments.
Compounds:
- alpha-D-Gal-(1->4)-beta-D-Gal-(1<->1')-Cer(d18:1(4E)) (MNXM1104230; chebi:143595), C31H56NO13*, charge 0, SMILES [*]C(=O)N[C@@H](CO[C@@H]1O[C@H](CO)[C@H](O[C@H]2O[C@H](CO)[C@H](O)[C@H](O)[C@H]2O)[C@H](O)[C@H]1O)[C@H](O)/C=C/CCCCCCCCCCCCC

The same reaction in each source database:
- ModelSEED rxn33599 (TR_met307_c_v): Digalactosylceramide [inside] = Digalactosylceramide [outside]
